SGK1
Bos taurus, iPTMnet

Note: the organism is that of the substrates

Substrates (phosphorylation sites) (1):
- CREB1 (cAMP responsive element binding protein 1): S117 (UniProt); PMID 11752053
